Possible Homo sapiens genes, matched automatically to the figure's text: C1R, C1QA, C1S, FBN1, C1QC, C1QB

Caption: Proposed fragmentation pathways of loganin and its metabolites from analysis of the rat urine samples: (a) accurate MS spectra of loganin; (b) proposed fragmentation pathway of loganin; and (c) proposed metabolic pathway of loganin.
Paper: Investigation of the Effect of Rice Wine on the Metabolites of the Main Components of Herbal Medicine in Rat Urine by Ultrahigh-Performance Liquid Chromatography-Quadrupole/Time-of-Flight Mass Spectrometry: A Case Study on Cornus officinalis . Gang Cao, et al. Evid Based Complement Alternat Med. 2013;2013:306712. PMC3657418, F3
Pathway figure: Proposed fragmentation pathways of loganin and its metabolites from analysis of the rat urine samples: (a) accurate MS spectra of loganin; (b) proposed fragmentation pathway of loganin; and (c) proposed metabolic pathway of loganin
